1-acyl-sn-glycero-3-phosphoglycerol (n-C18:0) (cpd26428) in ModelSEED biochemistry

formula C24H48O9P, charge -1, mass 512.0; SMILES CCCCCCCCCCCCCCCCCC(=O)OC[C@@H](O)COP(=O)([O-])OC[C@@H](O)CO; InChIKey HFJVKBVEKQHVTO-XZOQPEGZSA-M

Synonyms: (2S)-2,3-dihydroxypropyl (2R)-2-hydroxy-3-(octadecanoyloxy)propyl phosphate; (2S)-2,3-dihydroxypropyl (2R)-2-hydroxy-3-(stearoyloxy)propyl phosphate; 1-octadecanoyl-sn-glycero-3-phospho-(1'-sn-glycerol); 1-stearoyl-sn-glycero-3-phospho-(1'-sn-glycerol)(1-); PG(18:0/0:0)

MetaCyc CPD0-2140; ChEBI 72827

Formed in:
- 1-octadecanoyl-2-(9Z-octadecenoyl)-sn-glycero-3-phospho-(1'-sn-glycerol) + N-(acetyl)-sphing-4-enine <=> 1-acyl-sn-glycero-3-phosphoglycerol (n-C18:0) + 1-(9Z-octadecenoyl)-N-(acetyl)-sphing-4-enine (rxn54231)
Consumed in:
- Palmitoyl-CoA + 1-acyl-sn-glycero-3-phosphoglycerol (n-C18:0) <=> CoA + 1-18:0-2-16:0-phosphatidylglycerol (rxn50431)
- Oleoyl-CoA + 1-acyl-sn-glycero-3-phosphoglycerol (n-C18:0) <=> CoA + 1-octadecanoyl-2-(9Z-octadecenoyl)-sn-glycero-3-phospho-(1'-sn-glycerol) (rxn50695)
- Arachidonyl-CoA + 1-acyl-sn-glycero-3-phosphoglycerol (n-C18:0) <=> CoA + 1-octadecanoyl-2-(5Z,8Z,11Z,14Z-eicosatetraenoyl)-sn-glycero-3-phospho-(1'-sn-glycerol) (rxn50724)